Myristoyl-ACPs (cpd27551) in ModelSEED biochemistry

formula C25H48N2O8PRS, charge -2; SMILES *[NH2+][C@@H](COP(=O)([O-])OCC(C)(C)[C@@H](O)C(=O)NCCC(=O)NCCSC(=O)CCCCCCCCCCCCC)C(*)=O

Synonyms: Myristoyl-ACP; O-(S-myristoylpantetheine-4'-phosphoryl)-L-serine(1-) residue; O-(S-tetradecanoylpantetheine-4'-phosphoryl)-L-serine residue; O-(S-tetradecanoylpantetheine-4'-phosphoryl)-L-serine(1-) residue; a myristoyl-[acp]; a myristoyl-[acyl-carrier protein]; a tetradecanoyl-[acp]; a tetradecanoyl-[acyl-carrier protein]

MetaCyc Myristoyl-ACPs; ChEBI 78477; BiGG myrsACP

Formed in:
- ATP + Myristic acid + ACP <=> PPi + AMP + Myristoyl-ACPs (rxn34741, EC 6.2.1.20)
- Myristoyl-ACPs [outside] <=> Myristoyl-ACPs [inside] (rxn39076)
Consumed in:
- Lauroyl-KDO2-lipid IV(A) + Myristoyl-ACPs <=> kdo2-lipid a + ACP (rxn20223, EC 2.3.1.-, 2.3.1.243)
- KDO2-(palmitoleoyl)-lipid IVA + Myristoyl-ACPs <=> ACP + cold adapted KDO(2)-lipid (A) (rxn20225, EC 2.3.1.-)
- H2O + Myristoyl-ACPs <=> H+ + Myristic acid + ACP (rxn21082, EC 3.1.2.14)
- NADP + Myristoyl-ACPs <=> NADPH + 2 H+ + (2E)-Tetradecenoyl-[acp] (rxn25646, EC 1.3.1.10, 1.3.1.39)
- Malonyl-acyl-carrierprotein- + Myristoyl-ACPs <=> CO2 + 3-oxohexadecanoyl-acp + ACP (rxn25647, EC 2.3.1.41)
- H+ + Malonyl-CoA + Myristoyl-ACPs <=> CoA + CO2 + 3-oxohexadecanoyl-acp (rxn25742, EC 2.3.1.41)
- NAD + Myristoyl-ACPs <=> NADH + 2 H+ + (2E)-Tetradecenoyl-[acp] (rxn25750, EC 1.3.1.9)
- Myristoyl-ACPs + KDO(2)-lipid IV(A) with laurate <=> 2 H+ + kdo2-lipid a + ACP (rxn30016)
- Glycerol-3-phosphate + 0.08 Hexadecenoyl-ACP + 0.04 Octadecanoyl-ACP + 0.06 Octadecynoyl-ACP + 1.38 Palmitoyl-ACP + 0.26 Myristoyl-ACPs + 0.06 cis-octadec-11-enoyl-[acyl-carrier protein] + 0.12 Octadecatetraenoyl-ACP (n-C18:4ACP) <=> 2 ACP + 0.02 Phosphatidate (S. typhimurium) (rxn30511)
- Glycerol-3-phosphate + Myristoyl-ACPs <=> ACP + 1-tetradecanoyl-sn-glycerol 3-phosphate (rxn40554, EC 2.3.1.15)
- CoA + Myristoyl-ACPs <=> Myristoyl-CoA + ACP (rxn42331)
- 1-tetradecanoyl-sn-glycerol 3-phosphate + Myristoyl-ACPs <=> ACP + dimyristoyl phosphatidate (rxn44571)
- 1-Palmitoylglycerol 3-phosphate + Myristoyl-ACPs <=> ACP + 1-palmitoyl-2-myristoyl phosphatidate (rxn48034)
- Myristoyl-ACPs + alpha-Kdo-(2->4)-alpha-Kdo-(2->6)-(octadecanoyl)-lipid IVA (H. pylori) <=> ACP + alpha-D-Kdo-(2->4)-alpha-D-Kdo-(2->6)-lipid A (H. pylori) (rxn57569)
- Myristoyl-ACPs + 4-O-phospho-alpha-Kdo-(2->6)-lipid IVA (Vibrio cholerae serogroup O1 El Tor) <=> ACP + C14:0--phospho-alpha-Kdo-(2->6)-lipid IVA (Vibrio cholerae serogroup O1 El Tor) (rxn58130)